Organism: Homo sapiens

Ligands in cell-cell communication lists:
- DBH (Dopamine beta-hydroxylase): listed by HPMR (via LIANA), NicheNet v2
- DBH+SLC18A1: listed by CellChatDB v2, OmniPath ligrecextra; Noradrenaline signalling; non-protein signaling; PMID 29733063
- DBH+SLC18A2: listed by CellChatDB v2, OmniPath ligrecextra; Noradrenaline signalling; non-protein signaling; PMID 29733063
- DBH+SLC6A2: listed by CellChatDB v2, OmniPath ligrecextra; Noradrenaline signalling; non-protein signaling; PMID 29733063
- Epinephrine: listed by MEBOCOST, MetaLinksDB; metabolite receptor; metabolite activation
- Norepinephrine: listed by MEBOCOST, MetaLinksDB; metabolite receptor; metabolite activation; metabolite binding; score 969
- PNMT (Phenylethanolamine N-methyltransferase): listed by OmniPath ligrecextra, Pavlicev 2017
- PNMT+SLC18A1: listed by CellChatDB v2, OmniPath ligrecextra; Adrenaline signalling; non-protein signaling; PMID 29733063
- PNMT+SLC18A2: listed by CellChatDB v2, OmniPath ligrecextra; Adrenaline signalling; non-protein signaling; PMID 29733063
- (-)-Morphine: listed by MetaLinksDB; metabolite binding; score 382
- 2-Arachidonyl Glycerol ether: listed by MetaLinksDB; metabolite binding; score 205
- AGT (Angiotensinogen): listed by NicheNet v1; predicted
- AVP (Vasopressin-neurophysin 2-copeptin): listed by NicheNet v1; predicted
- Acetaldehyde: listed by MetaLinksDB; metabolite binding; score 322
- Acetylcholine: listed by MetaLinksDB; metabolite activation; score 921
- Adenosine: listed by MetaLinksDB; metabolite binding; score 237
- Adrenaline (made or released through PNMT+SLC18A1): listed by CellPhoneDB v5; Signaling by Adrenaline; ligand-receptor
- Adrenaline (made or released through PNMT+SLC18A2): listed by CellPhoneDB v5; Signaling by Adrenaline; ligand-receptor
- Alfentanil: listed by MetaLinksDB; metabolite binding; score 273
- Amitriptyline: listed by MetaLinksDB; metabolite binding; score 971; metabolite inhibition
- Amoxapine: listed by MetaLinksDB; metabolite binding; score 611
- Amphetamine: listed by MetaLinksDB; metabolite binding; score 585
- Anandamide: listed by MetaLinksDB; metabolite binding; score 211
- CCK (Cholecystokinin): listed by NicheNet v1; predicted
- Carvedilol: listed by MetaLinksDB; metabolite binding; score 986; metabolite inhibition
- Chlorpromazine: listed by MetaLinksDB; metabolite binding; score 933
- Ciprofloxacin: listed by MetaLinksDB; metabolite binding; score 282
- Clenbuterol: listed by MetaLinksDB; metabolite binding; score 276
- Cyclohexylamine: listed by MetaLinksDB; metabolite binding; score 307
- D-Mannose: listed by MetaLinksDB; metabolite binding; score 322
- Desipramine: listed by MetaLinksDB; metabolite binding; score 814
- Dobutamine: listed by MetaLinksDB; metabolite binding; score 723
- Dopamine: listed by MetaLinksDB; metabolite binding; score 445
- Doxepin: listed by MetaLinksDB; metabolite binding; score 800; metabolite inhibition
- EDN1 (Endothelin-1): listed by NicheNet v1; predicted
- EDN2 (Endothelin-2): listed by NicheNet v1; predicted
- EDN3 (Endothelin-3): listed by NicheNet v1; predicted
- Epi (made or released through TH+DDC+DBH+PNMT+SLC18A1+SLC18A2): listed by NeuronChatDB; Neurotransmitter
- Epinephrine (made or released through PNMT): listed by CellPhoneDB v5; Signaling by Epinephrine; ligand-receptor
- F2 (Prothrombin): listed by NicheNet v1; predicted
- GAST (Gastrin): listed by NicheNet v1; predicted
- GCG (Pro-glucagon): listed by NicheNet v1; predicted
- GHRL (Appetite-regulating hormone): listed by NicheNet v1; predicted
- GNRH1 (Progonadoliberin-1): listed by NicheNet v1; predicted
- GRP (Gastrin-releasing peptide): listed by NicheNet v1; predicted
- Glycine: listed by MetaLinksDB; metabolite binding; score 283
- HCRT (Hypocretin neuropeptide precursor): listed by NicheNet v1; predicted
- Histamine: listed by MetaLinksDB; metabolite binding; score 935; metabolite activation
- Maprotiline: listed by MetaLinksDB; metabolite binding; score 574
- N-Desmethylvenlafaxine: listed by MetaLinksDB; metabolite binding; score 366
- NE (made or released through TH+DDC+DBH+SLC18A1+SLC18A2): listed by NeuronChatDB; Neurotransmitter
- NMB (Neuromedin-B): listed by NicheNet v1; predicted
- NPFF (Pro-FMRFamide-related neuropeptide FF): listed by NicheNet v1; predicted
- NTS (Neurotensin/neuromedin N): listed by NicheNet v1; predicted
- Noradrenaline (made or released through DBH+SLC18A1): listed by CellPhoneDB v5; Signaling by Noradrenaline; ligand-receptor
- Noradrenaline (made or released through DBH+SLC18A2): listed by CellPhoneDB v5; Signaling by Noradrenaline; ligand-receptor
- Noradrenaline (made or released through DBH+SLC6A2): listed by CellPhoneDB v5; Signaling by Noradrenaline; ligand-receptor
- Nortriptyline: listed by MetaLinksDB; metabolite binding; score 962; metabolite inhibition
- OXT (Oxytocin-neurophysin 1 proprotein): listed by NicheNet v1; predicted
- Oxymetazoline: listed by MetaLinksDB; metabolite binding; score 972; metabolite activation
- PA(16:0/16:0): listed by MetaLinksDB; metabolite binding; score 322
- PE(16:0/16:0): listed by MetaLinksDB; metabolite binding; score 322
- PMCH (Pro-MCH): listed by NicheNet v1; predicted
- PROK1 (Prokineticin-1): listed by NicheNet v1; predicted
- Palmitic acid: listed by MetaLinksDB; metabolite binding; score 945; metabolite activation
- Polyoxyethylene 40 monostearate: listed by MetaLinksDB; metabolite binding; score 287
- Prazosin: listed by MetaLinksDB; metabolite binding; score 999; metabolite inhibition
- Prostaglandin E1: listed by MetaLinksDB; metabolite binding; score 271
- Prostaglandin E2: listed by MetaLinksDB; metabolite binding; score 935
- QRFP (Orexigenic neuropeptide QRFP): listed by NicheNet v1; predicted
- Retinal: listed by MetaLinksDB; metabolite binding; score 322
- SAA1 (Serum amyloid A-1 protein): listed by NicheNet v1; predicted
- Serotonin: listed by MetaLinksDB; metabolite binding; score 928
- TRH (Pro-thyrotropin-releasing hormone): listed by NicheNet v1; predicted
- Tamsulosin: listed by MetaLinksDB; metabolite binding; score 998; metabolite inhibition
- Thioproperazine: listed by MetaLinksDB; metabolite binding; score 275
- Thromboxane A2: listed by MetaLinksDB; metabolite inhibition; score 937
- Thymidine: listed by MetaLinksDB; metabolite binding; score 205
- Trazodone: listed by MetaLinksDB; metabolite binding; score 777
- Trehalose: listed by MetaLinksDB; metabolite binding; score 322
- UTS2 (Urotensin-2): listed by NicheNet v1; predicted
- UTS2B (Urotensin-2B): listed by NicheNet v1; predicted
- Uridine 5'-diphosphate: listed by MetaLinksDB; metabolite binding; score 917
- Valsartan: listed by MetaLinksDB; metabolite binding; score 417; metabolite activation
- XCL1 (Lymphotactin): listed by NicheNet v1; predicted
- XCL2 (Cytokine SCM-1 beta): listed by NicheNet v1; predicted
- Xylometazoline: listed by MetaLinksDB; metabolite binding; score 830; metabolite activation
- beta-Ionone: listed by MetaLinksDB; metabolite binding; score 322

Receptor: ADRA1D
Protein name: Alpha-1D adrenergic receptor